Reaction: ITP + 3-Phospho-D-glycerate <-> IDP + 3-Phospho-D-glyceroyl phosphate (SABIO-RK)

Oryctolagus cuniculus: phosphoglycerate kinase (EC 2.7.2.3).
  ITP + 3-Phospho-D-glycerate => IDP + 3-Phospho-D-glyceroyl phosphate; pH 7.5; Km(ITP) 0.00059 M, Vmax 0.008667 mol s^-1 g^-1
Saccharomyces cerevisiae: phosphoglycerate kinase (EC 2.7.2.3).
  3-Phospho-D-glycerate + ITP => 3-Phospho-D-glyceroyl phosphate + IDP; pH 7.5; Km(ITP) 0.00059 M, Vmax 0.0085 mol s^-1 g^-1